Pathway figure: BMP4 signaling in trophoblast emergence from pluripotency
Paper: The role of BMP4 signaling in trophoblast emergence from pluripotency. R. Michael Roberts, et al. Cell Mol Life Sci. ;79(8):447-447. PMC10243463, F1
Automatic matches of the figure's words to Homo sapiens gene names (unchecked): XIAP, TAB1, BMP4, BMPR1A, ACVR1C, BMPR2, ACVR2A, ACVR2B, TGFBR2

Caption: BMP and TGFB/INHBA (Activin) branches of the TGFB signaling pathway. Ligands of the TGFB super-family activate Type I and Type II receptors, transmembrane serine/threonine kinases, classified into five main type I (ALK3/BMPR1A, ALK4/ACVR1B, ALK5/TGFBR1, ALK6/BMPR1B, and ALK7/ACVR1C), and three type II (BMPR2, ACVR2A, and ACVR2B) receptors. BMP4 specifically binds homodimers of ALK3/BMPR1A or ALK6/BMPR1B, which subsequently recruit type II homodimers forming a tetramer complex. This interaction leads to the activation of both the “canonical”, or SMAD-dependent, and the “non-canonical”, or SMAD-independent, signaling pathways. In the canonical pathway, recruitment of type II receptors leads to the phosphorylation of Type I receptors, which then phosphorylate receptor-regulated SMAD (R-SMAD) 1/5/8 proteins. Activated SMAD-1/5/8 binds to SMAD4 and translocates into the nucleus, where it mediates the transcription of BMP-specific target genes. The “non-canonical” pathway activates various signaling cascades in a SMAD-independent manner, including those involving ERK, TAK1-p38, PI3K/AKT, and PKC. The SMAD-independent activation of TAK1, upstream of p38, JNK, and NFkB, is known to be mediated by TAB1 (TAK-binding protein 1) via the complex with BRAM1 (BMP Receptor Associated Molecule 1) or XIAP (X-linked inhibitor-of-apoptosis protein). NOGGIN is a well-known inhibitor of the BMP signaling pathway, acting by sequestering ligands and preventing their interaction with receptors. TGFB and Activin bind to specific Type I and II receptors, which phosphorylate R-SMAD 2/3. Inhibitory SMAD 6/7 interacts with both branches by preventing phosphorylation of R-SMADs.
